shisonin biosynthesis

Organism: Arabidopsis thaliana
Source: AraCyc PMN 17

Reaction steps:
1. (E)-4-coumaroyl-CoA + cyanidin-3-O-β-D-glucoside => cyanidin 3-(p-coumaroyl)-glucoside + coenzyme A (EC 2.3.1.215; RXN-8204)
   enzyme: anthocyanidin 3-O-glucoside 6''-O-acyltransferase, encoded by AT1G03940, AT1G03495
2. UDP-α-D-glucose + cyanidin 3-O-[6-O-(4-coumaroyl)]-β-D-glucoside => shisonin + UDP (EC 2.4.1; RXN-8205)
   no enzyme is linked to this step in the database
3. cyanidin-3-O-β-D-glucoside + UDP-α-D-glucose => cyanidin 3,5-di-O-β-D-glucoside + UDP (EC 2.4.1.298; RXN-8169)
   no enzyme is linked to this step in the database
4. (E)-4-coumaroyl-CoA + cyanidin 3,5-di-O-β-D-glucoside => shisonin + coenzyme A (EC 2.3.1; RXN-8170)
   no enzyme is linked to this step in the database
5. shisonin + malonyl-CoA => malonylshisonin + coenzyme A (EC 2.3.1.172; RXN-8171)
   enzyme: anthocyanin 5-O-glucoside 6'''-O-malonyltransferase, encoded by AT3G29590
   follows step 2

Genes (3): AT1G03940, AT1G03495, AT5MAT

Identifier: PWY-5284
Pathway class: Anthocyanin Biosynthesis
Linked pathways: cyanidin-3-O-β-D-glucoside -> anthocyanin biosynthesis
